Ortholog: 2-oxo-4-hydroxy-4-carboxy-5-ureidoimidazoline decarboxylase
KEGG ortholog K16840
Symbol: hpxQ
EC: 4.1.1.97

Reactions catalysed:
- 5-Hydroxy-2-oxo-4-ureido-2,5-dihydro-1H-imidazole-5-carboxylate <=> (S)-Allantoin + CO2 (R06604)

Pathways:
- Purine metabolism (map00230)
- Metabolic pathways (map01100)
- Microbial metabolism in diverse environments (map01120)

Modules:
- Purine degradation, xanthine => urea (M00546)

Functional classification:
- Enzymes > 4. Lyases > 4.1  Carbon-carbon lyases > 4.1.1  Carboxy-lyases > 4.1.1.97  2-oxo-4-hydroxy-4-carboxy-5-ureidoimidazoline decarboxylase

Cross-references:
- GO: 0051997

References:
- Pope SD et al. Purine utilization by Klebsiella oxytoca M5al: genes for ring-oxidizing and -opening enzymes. J Bacteriol 191:1006-17 (2009) PMID:19060149
